Pathway: Fe-Mo cofactor biosynthesis
Organism: Methanosarcina barkeri

Class: Cofactor biosynthesis

Member: Nitrogenase iron-molybdenum cofactor biosynthesis protein NifE, gene nifE2, UniProt P51755
  Function: This protein may play a role in the biosynthesis of the prosthetic group of nitrogenase (FeMo cofactor).
